Organism: Homo sapiens
Type: enzyme
General function: Involved in protein binding
Specific function: Binds to the IL-1 type I receptor following IL-1 engagement, triggering intracellular signaling cascades leading to transcriptional up-regulation and mRNA stabilization
Domains: Pkinase (PF00069), Death (PF00531)

## Associated metabolites
Adenosine triphosphate; ADP

## Gene Ontology
Function: protein binding; protein kinase activity; binding; atp binding; adenyl ribonucleotide binding; adenyl nucleotide binding; purine nucleoside binding; nucleoside binding; kinase activity; transferase activity, transferring phosphorus-containing groups; transferase activity; catalytic activity
Process: biological regulation; regulation of biological process; cellular metabolic process; regulation of cellular process; signal transduction; phosphorus metabolic process; phosphate metabolic process; phosphorylation; metabolic process; protein amino acid phosphorylation

## References
PMID 14702039, PMID 15489334, PMID 17344846, PMID 10383454, PMID 9374458

Protein: Interleukin-1 receptor-associated kinase-like 2 (gene IRAK2, UniProt O43187, HMDBP09473, locus 3p25.3); also called IRAK-2